# O1a-O2a:*-C8y:C8y-C8y
KEGG reaction class RC00878 (atom-type changes at the reaction centre, the different atoms and the matched atoms)

Substrate-product pairs:
- 3,5-Diiodo-L-tyrosine / Thyroxine
- 3,5-Diiodo-L-tyrosine / Triiodothyronine
- (S)-N-Methylcoclaurine / Berbamunine
- (S)-Coclaurine / 2'-Norberbamunine
- [Thyroglobulin]-L-thyroxine / [Thyroglobulin]-3,5-diiodo-L-tyrosine
- Thyroglobulin triiodothyronine / [Thyroglobulin]-3,5-diiodo-L-tyrosine

Reactions:
- 2 3,5-Diiodo-L-tyrosine + Hydrogen peroxide <=> Thyroxine + Dehydroalanine + 2 H2O (R03208)
- 3-Iodo-L-tyrosine + 3,5-Diiodo-L-tyrosine + Hydrogen peroxide <=> Triiodothyronine + Dehydroalanine + 2 H2O (R03953)
- (S)-N-Methylcoclaurine + (R)-N-Methylcoclaurine + [Reduced NADPH---hemoprotein reductase] + Oxygen <=> Berbamunine + [Oxidized NADPH---hemoprotein reductase] + 2 H2O (R04694)
- (S)-Coclaurine + (R)-N-Methylcoclaurine + [Reduced NADPH---hemoprotein reductase] + Oxygen <=> 2'-Norberbamunine + [Oxidized NADPH---hemoprotein reductase] + 2 H2O (R05210)
- [Thyroglobulin]-3,5-diiodo-L-tyrosine + [Thyroglobulin]-3-iodo-L-tyrosine + Hydrogen peroxide <=> Thyroglobulin triiodothyronine + Thyroglobulin dehydroalanine + 2 H2O (R08522)
- 2 [Thyroglobulin]-3,5-diiodo-L-tyrosine + Hydrogen peroxide <=> [Thyroglobulin]-L-thyroxine + Thyroglobulin dehydroalanine + 2 H2O (R08523)

Pathways:
- Tyrosine metabolism (rn00350)
- Isoquinoline alkaloid biosynthesis (rn00950)
- Metabolic pathways (rn01100)
- Biosynthesis of secondary metabolites (rn01110)

Orthologs:
- thyroid peroxidase [EC:1.11.1.8] (K00431)
- berbamunine synthase [EC:1.14.19.66] (K13387)
